Variant: NAF1 mutation
KEGG variant 92345v1, Homo sapiens
Type: Loss of function
Gene: NAF1  H/ACA ribonucleoprotein complex non-core subunit NAF1 isoform a

## Variations
  mutations; OmimVar: 617868

## Networks
  Telomere length regulation (nt06510)

## Diseases
  Pulmonary fibrosis and/or bone marrow failure, telomere-related (H02569)

## References
  Stanley SE et al. Loss-of-function mutations in the RNA biogenesis factor NAF1 predispose to pulmonary fibrosis-emphysema. Sci Transl Med 8:351ra107 (2016) PMID:27510903
